Left side:
- prostaglandin J2 [prostaglandin J2(1−)]: CHEBI:133396; formula C20H29O4, charge -1; SMILES CCCCC[C@H](O)/C=C/[C@H]1C(=O)C=C[C@@H]1C/C=C\CCCC(=O)[O-]
- glutathione [glutathionate(1−)]: CHEBI:57925; formula C10H16N3O6S, charge -1; SMILES [NH3+][C@@H](CCC(=O)N[C@@H](CS)C(=O)NCC(=O)[O-])C(=O)[O-]
Right side:
- prostaglandin J2-S-(S)-glutathione [(S)-PGJ2-S-glutathione conjugate(2−)]: CHEBI:133772; formula C30H45N3O10S, charge -2; SMILES CCCCC[C@H](O)/C=C/[C@H]1C(=O)C[C@H](SC[C@H](NC(=O)CC[C@H]([NH3+])C(=O)[O-])C(=O)NCC(=O)[O-])[C@@H]1C/C=C\CCCC(=O)[O-]
Reaction SMILES (left to right): CCCCC[C@H](O)/C=C/[C@H]1C(=O)C=C[C@@H]1C/C=C\CCCC(=O)[O-].[NH3+][C@@H](CCC(=O)N[C@@H](CS)C(=O)NCC(=O)[O-])C(=O)[O-]>>CCCCC[C@H](O)/C=C/[C@H]1C(=O)C[C@H](SC[C@H](NC(=O)CC[C@H]([NH3+])C(=O)[O-])C(=O)NCC(=O)[O-])[C@@H]1C/C=C\CCCC(=O)[O-]
Status: approved, chemically balanced.

Enzymes curated in Swiss-Prot (17 proteins, 13 organisms):
- Homo sapiens (Human): GSTP1, Glutathione S-transferase P (P09211; physiological direction left-to-right; experimental; PMID:9084911); GSTM1, Glutathione S-transferase Mu 1 (P09488; physiological direction left-to-right; experimental; PMID:9084911)
- Bos taurus (Bovine): GSTP1, Glutathione S-transferase P (P28801; physiological direction left-to-right; by similarity); GSTM1, Glutathione S-transferase Mu 1 (Q9N0V4; physiological direction left-to-right; by similarity)
- Capra hircus (Goat): GSTP1, Glutathione S-transferase P (Q9TTY8; physiological direction left-to-right; by similarity)
- Cavia porcellus (Guinea pig): GSTM1, Glutathione S-transferase B (P16413; physiological direction left-to-right; by similarity)
- Cricetulus longicaudatus (Long-tailed dwarf hamster): GSTP1, Glutathione S-transferase P (P46424; physiological direction left-to-right; by similarity)
- Macaca fascicularis (Crab-eating macaque) (Cynomolgus monkey): GSTM1, Glutathione S-transferase Mu 1 (Q9TSM5; physiological direction left-to-right; by similarity)
- Macaca mulatta (Rhesus macaque): GSTP1, Glutathione S-transferase P (Q28514; physiological direction left-to-right; by similarity)
- Mesocricetus auratus (Golden hamster): GSTP1, Glutathione S-transferase P (Q60550; physiological direction left-to-right; by similarity)
- Mus musculus (Mouse): Gstm1, Glutathione S-transferase Mu 1 (P10649; physiological direction left-to-right; by similarity); Gstp1, Glutathione S-transferase P 1 (P19157; physiological direction left-to-right; by similarity)
- Nothocricetulus migratorius (Gray dwarf hamster) (Cricetulus migratorius): GSTP1, Glutathione S-transferase P (P47954; physiological direction left-to-right; by similarity)
- Pongo abelii (Sumatran orangutan) (Pongo pygmaeus abelii): GSTP1, Glutathione S-transferase P (Q5R8R5; physiological direction left-to-right; by similarity)
- Rattus norvegicus (Rat): Gstm1, Glutathione S-transferase Mu 1 (P04905; physiological direction left-to-right; by similarity); Gstp1, Glutathione S-transferase P (P04906; physiological direction left-to-right; by similarity)
- Sus scrofa (Pig): GSTP1, Glutathione S-transferase P (P80031; physiological direction left-to-right; by similarity)

Literature: PMID:9084911

These participants make up RHEA:50808: prostaglandin J2 + glutathione = prostaglandin J2-S-(S)-glutathione
